Rgs7 (MGI:MGI:1346089)
GO-CAM causal activity model. Organism: Mus musculus.

Annotated activities:
- Rgs7 has GTPase activator activity [author statement supported by traceable reference: PMID 11342430]
- Rgs7 acts causally upstream of or within regulation of G protein-coupled receptor signaling pathway [direct assay: PMID 22689652]
- Rgs7 acts causally upstream of or within G protein-coupled receptor signaling pathway [author statement supported by traceable reference: PMID 11342430]
- Rgs7 has protein binding; input Gpr158; occurs in brain [physical interaction: PMID 22689652]
- Rgs7 has protein binding; input Gpr179; occurs in brain [physical interaction: PMID 22689652]
- Rgs7 has protein binding [physical interaction: PMID 15897264]
Other statements:
- Rgs7 (located in dendrite terminus (part of ON-bipolar cell)) [direct assay: PMID 22689652]
- Rgs7 (located in nucleus) [direct assay: PMID 15897264]
- Rgs7 (located in plasma membrane) [direct assay: PMID 15897264]